Microbial conversion of Beta-methylbutyric acid to Beta-hydroxy-Beta-methylbutyric acid is a part of the leucine catabolic pathway
Biotransformations Utilizing β-Oxidation Cycle Reactions in the Synthesis of Natural Compounds and Medicines. Alina Œwizdor, et al. Int J Mol Sci. 2012;13(12):16514-16543. PMC3546705, F17

Microbial conversion of β-methylbutyric acid to β-hydroxy-β-methylbutyric acid is a part of the leucine catabolic pathway.
